MNXR171266: reaction in the MetaNetX namespace

Reaction: hexadecanoyl-[(hydroxy)phthioceranic acid synthase] + AMP = holo-[(hydroxy)phthioceranic acid synthase] + hexadecanoyl-AMP
Not balanced or not checked.
Compounds:
- hexadecanoyl-[(hydroxy)phthioceranic acid synthase] (MNXM1091054; rheaG:15244)
- AMP (MNXM728294; chebi:456215), C10H12N5O7P, charge -2, SMILES NC1=NC=NC2=C1N=CN2[C@@H]1O[C@H](COP(=O)([O-])[O-])[C@@H](O)[C@H]1O
- holo-[(hydroxy)phthioceranic acid synthase] (MNXM1091059; rheaG:15305)
- hexadecanoyl-AMP (MNXM147120; chebi:83627), C26H43N5O8P, charge -1, SMILES CCCCCCCCCCCCCCCC(=O)OP(=O)([O-])OC[C@H]1O[C@@H](N2C=NC3=C2N=CN=C3N)[C@H](O)[C@@H]1O

The same reaction in each source database:
- Rhea 59172: hexadecanoyl-AMP + holo-[(hydroxy)phthioceranic acid synthase] = hexadecanoyl-[(hydroxy)phthioceranic acid synthase] + AMP + H(+)
